mir-125b
Signalling relations curated in SPIKE. Organism: Homo sapiens.

- Family with members: MIR125B1, MIR125B2
- Downstream: mir-125b inhibits (-) BCL3 by translational regulation [Guan 2011, PMID 20658525]
- Downstream: mir-125b inhibits (-) SMO [Ferretti 2008, PMID 18756266]